Reaction: C100 Medium chain length phenyl Polyhydroxyalkanoate + CoA = Pre existent Polyhydroxyalkanoate granule + 3 Hydroxyphenyldecanoyl CoA
Not balanced or not checked.
Compounds:
- C100 Medium chain length phenyl Polyhydroxyalkanoate (MNXM1092035; biggM:C100pPHA)
- CoA (MNXM727276; chebi:57287), C21H32N7O16P3S, charge -4, SMILES CC(C)(COP(=O)([O-])OP(=O)([O-])OC[C@H]1O[C@@H](N2C=NC3=C2N=CN=C3N)[C@H](O)[C@@H]1OP(=O)([O-])[O-])[C@@H](O)C(=O)NCCC(=O)NCCS
- Pre existent Polyhydroxyalkanoate granule (MNXM1092425; biggM:PHAg)
- 3 Hydroxyphenyldecanoyl CoA (MNXM1092454; biggM:R_3hpdecacoa)

The same reaction in each source database:
- BiGG: Coenzyme A + C100 Medium chain length phenyl Polyhydroxyalkanoate = Pre existent Polyhydroxyalkanoate granule + 3 Hydroxyphenyldecanoyl CoA

Names: Poly 3 hydroxyalkanoate polymerase R 3 Hydroxyphenyldecanoyl CoA

Source identifiers: BiGG PHAPCP100
MetaNetX MNXR160621
